A pathway curated in 285 organisms.

Sub-pathway: (R)-lactate from methylglyoxal
Step 1 of 2:
- Lactoylglutathione lyase (EC 4.4.1.5), 21 proteins: (R)-S-lactoylglutathione = methylglyoxal + glutathione
- Probable lactoylglutathione lyase (EC 4.4.1.5), 3 proteins: (R)-S-lactoylglutathione = methylglyoxal + glutathione
- Putative lactoylglutathione lyase (EC 4.4.1.5), 2 proteins: (R)-S-lactoylglutathione = methylglyoxal + glutathione
- Probable lactoylglutathione lyase, chloroplastic (EC 4.4.1.5), 1 protein: (R)-S-lactoylglutathione = methylglyoxal + glutathione
- Lactoylglutathione lyase GLX1 (EC 4.4.1.5), 1 protein: (R)-S-lactoylglutathione = methylglyoxal + glutathione
- Glyoxalase I (EC 4.4.1.5), 1 protein: (R)-S-lactoylglutathione = methylglyoxal + glutathione
Step 2 of 2:
- Hydroxyacylglutathione hydrolase (EC 3.1.2.6), 263 proteins: an S-(2-hydroxyacyl)glutathione + H2O = a 2-hydroxy carboxylate + glutathione + H(+)
- Hydroxyacylglutathione hydrolase, mitochondrial (EC 3.1.2.6), 7 proteins: an S-(2-hydroxyacyl)glutathione + H2O = a 2-hydroxy carboxylate + glutathione + H(+); (R)-S-lactoylglutathione + H2O = (R)-lactate + glutathione + H(+)
- Hydroxyacylglutathione hydrolase GloC (EC 3.1.2.6), 2 proteins: an S-(2-hydroxyacyl)glutathione + H2O = a 2-hydroxy carboxylate + glutathione + H(+); (R)-S-lactoylglutathione + H2O = (R)-lactate + glutathione + H(+)
- Probable hydroxyacylglutathione hydrolase SPCC13B11.03c (EC 3.1.2.6), 1 protein: an S-(2-hydroxyacyl)glutathione + H2O = a 2-hydroxy carboxylate + glutathione + H(+); (R)-S-lactoylglutathione + H2O = (R)-lactate + glutathione + H(+)
- Probable hydroxyacylglutathione hydrolase glo2 (EC 3.1.2.6), 1 protein: an S-(2-hydroxyacyl)glutathione + H2O = a 2-hydroxy carboxylate + glutathione + H(+); (R)-S-lactoylglutathione + H2O = (R)-lactate + glutathione + H(+)
- Hydroxyacylglutathione hydrolase 1 (EC 3.1.2.6), 1 protein: an S-(2-hydroxyacyl)glutathione + H2O = a 2-hydroxy carboxylate + glutathione + H(+)
- Hydroxyacylglutathione hydrolase 2 (EC 3.1.2.6), 1 protein: an S-(2-hydroxyacyl)glutathione + H2O = a 2-hydroxy carboxylate + glutathione + H(+)
- Hydroxyacylglutathione hydrolase GloB (EC 3.1.2.6), 1 protein: an S-(2-hydroxyacyl)glutathione + H2O = a 2-hydroxy carboxylate + glutathione + H(+); (R)-S-lactoylglutathione + H2O = (R)-lactate + glutathione + H(+)
- Hydroxyacylglutathione hydrolase 2, mitochondrial (EC 3.1.2.6), 1 protein: an S-(2-hydroxyacyl)glutathione + H2O = a 2-hydroxy carboxylate + glutathione + H(+)
- Hydroxyacylglutathione hydrolase 1, mitochondrial (EC 3.1.2.6), 1 protein: an S-(2-hydroxyacyl)glutathione + H2O = a 2-hydroxy carboxylate + glutathione + H(+)
- Hydroxyacylglutathione hydrolase cytoplasmic (EC 3.1.2.6), 1 protein: an S-(2-hydroxyacyl)glutathione + H2O = a 2-hydroxy carboxylate + glutathione + H(+)
- Probable hydroxyacylglutathione hydrolase 2, chloroplastic (EC 3.1.2.6), 1 protein: an S-(2-hydroxyacyl)glutathione + H2O = a 2-hydroxy carboxylate + glutathione + H(+)
- Probable hydroxyacylglutathione hydrolase ECU02_0580 (EC 3.1.2.6), 1 protein: an S-(2-hydroxyacyl)glutathione + H2O = a 2-hydroxy carboxylate + glutathione + H(+)
- Probable hydroxyacylglutathione hydrolase (EC 3.1.2.6), 1 protein: an S-(2-hydroxyacyl)glutathione + H2O = a 2-hydroxy carboxylate + glutathione + H(+)
- Hydroxyacylglutathione hydrolase, cytoplasmic isozyme (EC 3.1.2.6), 1 protein: an S-(2-hydroxyacyl)glutathione + H2O = a 2-hydroxy carboxylate + glutathione + H(+); (R)-S-lactoylglutathione + H2O = (R)-lactate + glutathione + H(+)
- Hydroxyacylglutathione hydrolase GloB (EC 3.1.2.6, 3.1.1.1), 1 protein: (R)-S-lactoylglutathione + H2O = (R)-lactate + glutathione + H(+); a carboxylic ester + H2O = an alcohol + a carboxylate + H(+)

Pathway: methylglyoxal degradation (secondary metabolite metabolism).
